MNXR130375: Xaa-Pro dipeptidase

Reaction: L-proline (MNXM114) + L-valine (MNXM199) = Valyl-Proline (MNXM1371138) + H2O (WATER)
Mass and charge balanced.
EC numbers: 3.4.13.9 (Xaa-Pro dipeptidase)

The same reaction in each source database:
- SABIO-RK 11278: H2O + Val-Pro = L-Valine + L-Proline
